MAPK9 (Homo sapiens): relations recorded in Comparative Toxicogenomics Database
This database curates links between chemicals and genes. Its gene-to-gene pairs are inferred by rule, often only because both genes are linked to the same chemical, so the cited papers may not show a direct effect.

MAPK9 changes the state of BCL2 [PMID 18412143]; MAPK8 [PMID 20799280]; PTK2 [PMID 20799280]; TP53 [PMID 8327466, 10202145, 10570149, 10581258, 10656795, 10673500 and 203 more].
MAPK9 controls expression of BACE1 [PMID 19196431]; PDGFB [PMID 22004089]; RIOX2 [PMID 24434654]; TP53 [PMID 22183962].
MAPK9 has its expression controlled by FN1; HSPA5 [PMID 19017364]; IGF1R [PMID 23094148]; PSME4 [PMID 32368861].
MAPK9 has its state changed by AKR1B1; APOE [PMID 17395708]; AQP7 [PMID 11972053, 22366412]; AQP9 [PMID 11972053, 19341753, 22366412]; AS3MT [PMID 22366412, 28537708]; CAT [PMID 24488945]; CBR1 [PMID 25818598]; CTSL [PMID 22366412, 23968587]; DUSP1 [PMID 21911040]; EGF [PMID 1313189, 7523573, 8878481, 9362518, 10200443, 10318845 and 29 more]; F2 [PMID 19944065]; GSTO1 [PMID 16930657, 22366412]; IAPP; IGBP1 [PMID 29984889]; IL1B; IL24 [PMID 15580305]; LY96 [PMID 28063877]; MAPK8 [PMID 20799280]; MFN2 [PMID 28215578]; NR1H4 [PMID 25496033]; OGA; OSM; PNP [PMID 12928150, 19248796, 22366412]; PRKDC; RBL2 [PMID 15585644].
MAPK9 has its state changed by S100A4; SLCO1B1 [PMID 16479312, 22366412]; SOD3 [PMID 25496033]; TNF; TP53 [PMID 12221076]; TXN [PMID 20812253]; TXNIP [PMID 18270325].
MAPK9 is affected by (-)-anisomycin [PMID 12967334, 15772366, 16038797, 33075463]; (-)-citrinin [PMID 19361540]; (-)-epigallocatechin 3-gallate [PMID 19944065]; (R,R,R)-alpha-tocopherol [PMID 20686688]; (S)-colchicine [PMID 12221076]; (S)-naringenin [PMID 27838343]; 1,1,1-Trichloro-2-(o-chlorophenyl)-2-(p-chlorophenyl)ethane [PMID 20678559]; 1,4-phenylenediamine [PMID 23172806]; 1,8-cineole [PMID 23872422]; 1-fluoro-2,4-dinitrobenzene [PMID 27129696]; 17beta-estradiol [PMID 23094148]; 17beta-hydroxy-5alpha-androstan-3-one; 2''-galloylhyperin [PMID 28213291]; 2-(2-amino-3-methoxyphenyl)chromen-4-one [PMID 14688022]; 3,3',5,5'-tetrabromobisphenol A [PMID 16198432, 30766661]; 4-hydroxynon-2-enal [PMID 24825450]; 4-hydroxyphenyl retinamide [PMID 15580305]; ADP; Aflatoxin B2 alpha [PMID 30157460]; Arsenic [PMID 14633691, 15210857]; Arsenic Trioxide [PMID 12296996, 15580305, 15688020, 17374990, 18412143, 18718063 and 4 more]; CGP 52608 [PMID 28238834]; Copper [PMID 23793354, 24690739]; D-glucitol [PMID 24184208]; DDT [PMID 14604893].
MAPK9 is affected by Evodiamine [PMID 23774672]; Fulvic acid [PMID 25888188]; GW 4064 [PMID 25496033]; KT 5823 [PMID 35122928]; L-ascorbic acid [PMID 20206247, 24488945]; LY294002 [PMID 14688022, 26385185]; Licochalcone A [PMID 30187994]; Licochalcone B [PMID 35948134]; Longikaurin A [PMID 28801140]; Malonoben [PMID 16948116]; Manganese [PMID 17045426, 22561169]; N(alpha)-methyl-L-tryptophan [PMID 31054353]; N-acetyl-L-cysteine [PMID 17383151, 18412143, 21135414, 21145380, 21391979, 23836369 and 7 more]; N-acetylsphingosine [PMID 18270325]; N-methyl-4-phenylpyridinium [PMID 20946892, 25234470]; N-methyl-N'-nitro-N-nitrosoguanidine [PMID 12634122]; NORCANTHARIDIN [PMID 29193574]; PCB138 [PMID 21703328]; Pentoxifylline [PMID 20804743]; Resveratrol [PMID 18222423, 18347188, 23437203, 23557933]; S-butyl-DL-homocysteine (S,R)-sulfoximine [PMID 17191120]; SB 203580 [PMID 16818652, 30653946]; SB-202190 [PMID 15557793]; Selenium [PMID 26187450]; Sulfates [PMID 25395096].
MAPK9 is affected by TDZD-8 [PMID 24824809]; Trolox [PMID 20206247]; U0126 [PMID 14688022]; acetaldehyde [PMID 19110045]; aflatoxin B1 [PMID 30157460]; all-trans-retinoic acid [PMID 22498432, 33167477]; alpha-mangostin [PMID 28722351]; amidotrizoic acid [PMID 21036957]; anthra[1,9-cd]pyrazol-6(2H)-one [PMID 12534346, 15322261, 15831436, 16151469, 16687388, 16777994 and 17 more]; apocynin [PMID 21391979, 24967690, 26514923]; aristolochic acid A [PMID 33212167]; arsenic trichloride [PMID 22696236, 24434654]; arsenite(3-) [PMID 22366412]; benzo[a]pyrene [PMID 27901495]; benzo[a]pyrene diol epoxide I [PMID 20382639]; bisphenol A [PMID 20096755, 23227178, 34186270, 36232920]; bortezomib [PMID 16985072, 18559525, 18718063]; bufalin [PMID 21922632]; cadmium atom [PMID 15212812, 15254339, 26187450, 26514923]; cadmium dichloride [PMID 10696784, 10874044, 11958953, 12634122, 15081267, 15618353 and 7 more]; caffeine [PMID 35688186]; camptothecin [PMID 15585644]; cannabidiol [PMID 32060308]; cantharidic acid [PMID 29345422]; capsaicin [PMID 9580328, 20619260, 21462327, 21745629].
MAPK9 is affected by chenodeoxycholic acid [PMID 32152650]; chromium atom [PMID 18602874]; chromium(6+) [PMID 17045426, 19654923, 19895865]; chromones [PMID 22583868]; cisplatin [PMID 21214929]; cobalt dichloride [PMID 19101624, 21925238, 22669716, 24386346]; copper(II) sulfate [PMID 19549813]; crocidolite asbestos [PMID 17191120]; curcumin [PMID 18316600]; cyclosporin A [PMID 20106945, 32152650]; deoxycholic acid [PMID 32152650]; deoxynivalenol [PMID 12377986, 12604842, 14644621, 14690764, 15570035, 15772366 and 7 more]; desferrioxamine B [PMID 20206247, 20368581]; dibenziodolium [PMID 21391979, 26514923, 30766661]; dichromium trioxide [PMID 12634122]; dicoumarol [PMID 24466103]; diethyl maleate [PMID 30261343]; dihydromyricetin [PMID 30259634]; dioscin [PMID 29990575]; dioxygen [PMID 19196431]; disodium selenite [PMID 18728404]; disulfiram [PMID 24690739]; doxorubicin [PMID 15494689, 15557793, 15585644, 16213474, 16687611, 17384285 and 5 more]; ellagic acid [PMID 15735102]; enzyme inhibitor [PMID 23301498].
MAPK9 is affected by esculetin [PMID 16051289]; ethanol [PMID 28062356, 28119953]; ethylene glycol bis(2-aminoethyl)tetraacetic acid [PMID 21544200]; ferrosoferric oxide [PMID 30098274]; fluorescein 5-isothiocyanate [PMID 27129696]; formaldehyde [PMID 23649840]; gallic acid [PMID 21420233]; ginsenoside Rg1 [PMID 24386346]; glycochenodeoxycholic acid [PMID 32152650]; glycocholic acid [PMID 32152650]; glycodeoxycholic acid [PMID 32152650]; hesperidin [PMID 19110045]; hexadecanoic acid [PMID 21134603, 21745629, 34678374]; hexamethylene diisocyanate [PMID 27129696]; homocysteine [PMID 25888188]; hydrogen peroxide [PMID 11325585, 12419474, 15795422, 16362428, 19038359, 19345205 and 6 more]; hydrolysable tannin [PMID 15976037]; hypochlorous acid [PMID 18156441]; iomeprol [PMID 21036957]; kaempferol [PMID 30499162]; lead diacetate [PMID 12634122]; lead(0) [PMID 28903495]; lead(II) chloride [PMID 24419708]; lipopolysaccharide [PMID 14644621, 16023107, 20023007, 20923188, 21465277, 21911040 and 16 more]; luteolin [PMID 21601631, 30133131].
MAPK9 is affected by manganese(II) chloride [PMID 19084589, 20152896]; masoprocol [PMID 17395008]; mebendazole [PMID 20848085]; melatonin [PMID 19012662]; metformin [PMID 16385087]; methotrexate [PMID 22183962]; methylglyoxal [PMID 25933243]; mycophenolic acid [PMID 20302854]; nickel sulfate [PMID 15588916, 19101624]; nocodazole [PMID 12221076]; ochratoxin A [PMID 25002221]; oligomycin [PMID 32368861]; oligosaccharide [PMID 31181236]; osthole [PMID 29319219]; oxidopamine [PMID 18675900, 25446857]; ozone [PMID 19536146]; paclitaxel [PMID 16051289, 19944065]; paracetamol [PMID 21420995, 27761495, 33387578]; paraquat [PMID 16687388, 17018646, 28215578, 28474156]; parecoxib [PMID 35917206]; parthenolide [PMID 16921510]; phorbol 13-acetate 12-myristate [PMID 11325585, 16838270, 17693661, 19447859, 20599481, 21354279 and 6 more]; phthalic anhydride [PMID 27129696]; platycodin D [PMID 20412017]; polycyclic arene [PMID 23900936].
MAPK9 is affected by polysaccharide [PMID 15894585]; prodigiosin [PMID 31077745]; protein kinase inhibitor [PMID 26385185]; pterostilbene [PMID 19447859, 24154491]; puerarin [PMID 21884717]; pyrrolidine dithiocarbamate [PMID 15557793]; quercetin [PMID 14688022, 15735102, 15795422, 19017364, 22452660, 22592909 and 2 more]; reactive oxygen species [PMID 21135414, 21391979]; resiniferatoxin [PMID 9580328]; rigosertib [PMID 25472472]; rotenone [PMID 17395008, 27900601, 30472438, 32368861]; rottlerin [PMID 20599481]; salubrinal [PMID 20686688]; sanguinarine [PMID 19135517]; silibinin [PMID 16777994]; silicon dioxide [PMID 26163174, 27616297, 31082419, 34653535, 35689653]; sodium arsenate [PMID 12221076]; sodium arsenite [PMID 11408547, 12482858, 12634122, 16973625, 17658681, 18996350 and 9 more]; sorafenib [PMID 16985072, 30187994]; stattic [PMID 24434654]; streptozocin [PMID 25541468]; sucrose [PMID 31181236]; sulforaphane [PMID 25933243, 32387680]; sunitinib [PMID 31533062]; surfactin peptide [PMID 34850538].
MAPK9 is affected by talmapimod [PMID 16818652]; tamoxifen [PMID 14699072]; temozolomide [PMID 31758290]; tert-butyl hydroperoxide [PMID 28063877]; tetrachloro-1,4-benzoquinone [PMID 27393035]; tetramethylpyrazine [PMID 26404762]; thimerosal [PMID 17698513]; titanium dioxide [PMID 30098274]; tofacitinib [PMID 21548952]; toluene 2,4-diisocyanate [PMID 33075463]; trichostatin A [PMID 21911040]; triclosan [PMID 19874453]; trifluoperazine [PMID 21544200]; trimellitic anhydride [PMID 27129696]; tyrphostin AG 1478 [PMID 26514923]; valproic acid [PMID 23179753, 29154799, 29501571, 35543257]; vincaleukoblastine [PMID 12221076]; xanthohumol [PMID 35229981].
MAPK9 is in a complex with MAPK8; RORA; TP53.